EMW1 (SGD:S000005257)
Organism: Saccharomyces cerevisiae S288C
Type: Gene Ontology causal activity model

Annotated activities:
- EMW1 acts in fungal-type cell wall organization [PMID 21273246]
- EMW1 has protein folding chaperone; input EFT1; part of 'de novo' protein folding (primary input EFT1) [PMID 41806041]
- EMW1 has translation elongation factor binding [PMID 41806041]
Other statements:
- EMW1 (located in cytoplasm) [PMID 14562095]
- EMW1 (located in cytoplasm) [PMID 14690591]
- EMW1 (located in cytoplasm) [PMID 21273246]
- EMW1 (located in nucleus) [PMID 14562095]
- EMW1 (located in nucleus) [PMID 14690591]
- EMW1 (located in nucleus) [PMID 21273246]